GTF2H2: pathway-derived functional interactions
Reactome functional interaction network. Organism: Homo sapiens.

- GTF2H2 acts on [catalysis, same complex, shared input] GTF2A1, GTF2A2, GTF2B, GTF2E1, GTF2E2, RPS27A, TAF10, TAF11, TAF12, TAF13, TAF15, TAF1L, TAF2, TAF3, TAF4, TAF4B, TAF5, TAF6, TAF7, TAF9, TAF9B, UBA52, UBB, UBC.
- GTF2H2 acts on and is acted on by [catalysis, expression control, same complex, shared input] TAF1, TBP.
- GTF2H2 acts on and is acted on by [catalysis, same complex, shared input] CCNH, CDK7, ERCC2, ERCC3, GTF2F1, GTF2F2, GTF2H1, GTF2H3, GTF2H4, GTF2H5, MNAT1, POLR2A, POLR2B, POLR2C, POLR2D, POLR2E, POLR2F, POLR2G, POLR2H, POLR2I, POLR2J, POLR2K, POLR2L.
- GTF2H2 is acted on by [activation, same complex, shared input] ELL.
- GTF2H2 is acted on by [activation] CBX3, H3-3A, H3C1, H3C15, H4C1.
- GTF2H2 is acted on by [catalysis, same complex, shared input] CTDP1.
- GTF2H2 is acted on by [catalysis] LIG1, LIG3, RNF111, XRCC1.
- GTF2H2 is acted on by [expression control] CEBPB, EP300, FOXA1, FOXA2, GABPA, HEY1, HNF4A, HNF4G, MAFK, SP1, USF1, USF2.
- GTF2H2 is functionally linked, without direction, to [same complex, shared input] AFF4, AQR, CAVIN1, CCNK, CCNT1, CCNT2, CDC73, CDK12, CDK9, CETN2, CHD1L, CTR9, CUL4A, CUL4B, DDB1, DDB2, EAF1, EAF2, ELOA, ELOA2, ELOB, ELOC, ERCC1, ERCC4, ERCC5, ERCC6, ERCC8, ISY1, IWS1, LEO1, MLLT1, MLLT3, NELFA, NELFB, NELFCD, NELFE, PAF1, PARP1, PCNA, POLD1, POLD2, POLD3, POLD4, POLK, POLR1A, POLR1B, POLR1C, POLR1D, POLR1E, POLR1F, POLR1G, POLR1H, PPIE, PRPF19, RAD23B, RBX1, RFC1, RFC2, RFC3, RFC4, RFC5, RNGTT, RNMT, RPA1, RPA2, RPA3, RRN3, RTF1, SKIC8, SSRP1, SUPT16H, SUPT4H1, SUPT5H, SUPT6H, TAF1A, TAF1B, TAF1C, TAF1D, TCEA1, TTF1, UBTF, USP7, UVSSA, XAB2, XPA, XPC, ZNF830.
- GTF2H2 is functionally linked, without direction, to [same complex] SUMO1, SUMO2, SUMO3.
- GTF2H2 is functionally linked, without direction, to [shared input] COPS2, COPS3, COPS4, COPS5, COPS6, COPS7A, COPS7B, COPS8, GPS1, NCBP1, NCBP2, UBE2N, UBE2V2.